Tryptamine
Organism: Mus musculus

Receptors in cell-cell communication lists:
1. Htr1b (5-hydroxytryptamine receptor 1B): listed by MEBOCOST; metabolite receptor
2. Htr2a (5-hydroxytryptamine receptor 2A): listed by MEBOCOST; metabolite receptor